omega-N-Methylarginine
Fundulus heteroclitus, Comparative Toxicogenomics Database, MeSH D019323

Effects on cell and tissue processes:
- omega-N-Methylarginine inhibits the reaction [[sodium arsenite results in increased excretion] which results in increased transport of Texas red], in Kidney Tubules, Proximal (PMID 36201872)
